PPL: innate immunity interactions
Curated in InnateDB. Organism: Homo sapiens.

- ALAS1 interacts with PPL (physical association). two hybrid, PMID 25416956
- ZSCAN20 interacts with PPL (physical association). anti tag coimmunoprecipitation, epithelial cell, embryonic kidney cell line, PMID 26186194